Curated chemical-gene interactions, Comparative Toxicogenomics Database
Organism: Rattus norvegicus

Interactions in context:
- the compound inhibits the reaction [[Oxygen deficiency co-treated with Glucose deficiency] results in increased expression of CASP1 protein modified form] (PMID 35191607)
- the compound inhibits the reaction [[Oxygen deficiency co-treated with Glucose deficiency] results in increased expression of CASP3 protein modified form] (PMID 35191607)
- KEAP1 protein inhibits the reaction [the compound inhibits the reaction [[Oxygen deficiency co-treated with Glucose deficiency] results in increased expression of CASP3 protein modified form]] (PMID 35191607)
- NFE2L2 protein promotes the reaction [the compound inhibits the reaction [[Oxygen deficiency co-treated with Glucose deficiency] results in increased expression of CASP3 protein modified form]] (PMID 35191607)
- the compound promotes the reaction [[Oxygen deficiency co-treated with Blood Glucose deficiency] results in increased expression of HMOX1 protein] (PMID 35191607)
- the compound promotes the reaction [[Oxygen deficiency co-treated with Glucose deficiency] results in increased expression of HMOX1 mRNA] (PMID 35191607)
- the compound promotes the reaction [[Oxygen deficiency co-treated with Glucose deficiency] results in increased expression of HMOX1 protein] (PMID 35191607)
- the compound inhibits the reaction [[Oxygen deficiency co-treated with Blood Glucose deficiency] results in increased expression of IL18 protein] (PMID 35191607)
- the compound inhibits the reaction [[Oxygen deficiency co-treated with Glucose deficiency] results in increased expression of IL18 protein] (PMID 35191607)
- the compound inhibits the reaction [[Oxygen deficiency co-treated with Blood Glucose deficiency] results in increased expression of IL1B protein] (PMID 35191607)
- the compound inhibits the reaction [[Oxygen deficiency co-treated with Glucose deficiency] results in increased expression of IL1B protein] (PMID 35191607)
- the compound promotes the reaction [[Oxygen deficiency co-treated with Blood Glucose deficiency] results in decreased expression of KEAP1 protein] (PMID 35191607)
- the compound promotes the reaction [[Oxygen deficiency co-treated with Glucose deficiency] results in decreased expression of KEAP1 protein] (PMID 35191607)
- KEAP1 protein inhibits the reaction [the compound inhibits the reaction [[Oxygen deficiency co-treated with Glucose deficiency] results in increased expression of PARP1 protein modified form]] (PMID 35191607)
- KEAP1 protein inhibits the reaction [the compound promotes the reaction [[Oxygen deficiency co-treated with Glucose deficiency] results in decreased expression of KEAP1 protein]] (PMID 35191607)
- KEAP1 protein inhibits the reaction [the compound promotes the reaction [[Oxygen deficiency co-treated with Glucose deficiency] results in increased expression of and affects the localization of NFE2L2 protein]] (PMID 35191607)
- NFE2L2 protein promotes the reaction [the compound promotes the reaction [[Oxygen deficiency co-treated with Glucose deficiency] results in decreased expression of KEAP1 protein]] (PMID 35191607)
- the compound promotes the reaction [[Oxygen deficiency co-treated with Blood Glucose deficiency] results in increased expression of NFE2L2 protein] (PMID 35191607)
- the compound promotes the reaction [[Oxygen deficiency co-treated with Glucose deficiency] results in increased expression of and affects the localization of NFE2L2 protein] (PMID 35191607)
- NFE2L2 protein promotes the reaction [the compound inhibits the reaction [[Oxygen deficiency co-treated with Glucose deficiency] results in increased expression of PARP1 protein modified form]] (PMID 35191607)
- NFE2L2 protein promotes the reaction [the compound promotes the reaction [[Oxygen deficiency co-treated with Glucose deficiency] results in increased expression of and affects the localization of NFE2L2 protein]] (PMID 35191607)
- the compound inhibits the reaction [[Oxygen deficiency co-treated with Glucose deficiency] results in increased expression of NLRP3 protein] (PMID 35191607)
- the compound promotes the reaction [[Oxygen deficiency co-treated with Blood Glucose deficiency] results in increased expression of NQO1 protein] (PMID 35191607)
- the compound promotes the reaction [[Oxygen deficiency co-treated with Glucose deficiency] results in increased expression of NQO1 mRNA] (PMID 35191607)
- the compound promotes the reaction [[Oxygen deficiency co-treated with Glucose deficiency] results in increased expression of NQO1 protein] (PMID 35191607)
- the compound inhibits the reaction [[Oxygen deficiency co-treated with Glucose deficiency] results in increased expression of PARP1 protein modified form] (PMID 35191607)
- the compound inhibits the reaction [[Oxygen deficiency co-treated with Glucose deficiency] results in increased expression of PYCARD protein] (PMID 35191607)
- [the compound results in decreased activity of SLC16A1 protein] which results in decreased uptake of Sodium Oxybate (PMID 17108059)

Effects on cell and tissue processes:
- the compound inhibits the reaction [[Oxygen deficiency co-treated with Blood Glucose deficiency] results in increased lipid oxidation], in Brain (PMID 35191607)
- the compound inhibits the reaction [[[Oxygen deficiency co-treated with Blood Glucose deficiency] results in increased lipid oxidation] which results in increased abundance of Malondialdehyde], in Brain (PMID 35191607)
- the compound inhibits the reaction [[Oxygen deficiency co-treated with Glucose deficiency] results in increased lipid oxidation], in PC12 Cells (PMID 35191607)
- the compound inhibits the reaction [[[Oxygen deficiency co-treated with Glucose deficiency] results in increased lipid oxidation] which results in increased abundance of Malondialdehyde], in PC12 Cells (PMID 35191607)
- KEAP1 protein inhibits the reaction [the compound inhibits the reaction [[Oxygen deficiency co-treated with Glucose deficiency] results in increased lipid oxidation]], in PC12 Cells (PMID 35191607)
- KEAP1 protein inhibits the reaction [the compound inhibits the reaction [[[Oxygen deficiency co-treated with Glucose deficiency] results in increased lipid oxidation] which results in increased abundance of Malondialdehyde]], in PC12 Cells (PMID 35191607)
- NFE2L2 protein promotes the reaction [the compound inhibits the reaction [[Oxygen deficiency co-treated with Glucose deficiency] results in increased lipid oxidation]], in PC12 Cells (PMID 35191607)
- NFE2L2 protein promotes the reaction [the compound inhibits the reaction [[[Oxygen deficiency co-treated with Glucose deficiency] results in increased lipid oxidation] which results in increased abundance of Malondialdehyde]], in PC12 Cells (PMID 35191607)
- the compound inhibits the reaction [[Oxygen deficiency co-treated with Glucose deficiency] results in increased negative regulation of cell population proliferation], in PC12 Cells (PMID 35191607)
- KEAP1 protein inhibits the reaction [the compound inhibits the reaction [[Oxygen deficiency co-treated with Glucose deficiency] results in increased negative regulation of cell population proliferation]], in PC12 Cells (PMID 35191607)
- NFE2L2 protein promotes the reaction [the compound inhibits the reaction [[Oxygen deficiency co-treated with Glucose deficiency] results in increased negative regulation of cell population proliferation]], in PC12 Cells (PMID 35191607)
- the compound inhibits the reaction [[Oxygen deficiency co-treated with Blood Glucose deficiency] results in increased negative regulation of superoxide dismutase activity], in Brain (PMID 35191607)
- the compound inhibits the reaction [[Oxygen deficiency co-treated with Glucose deficiency] results in increased negative regulation of superoxide dismutase activity], in PC12 Cells (PMID 35191607)
- KEAP1 protein inhibits the reaction [the compound inhibits the reaction [[Oxygen deficiency co-treated with Glucose deficiency] results in increased negative regulation of superoxide dismutase activity]], in PC12 Cells (PMID 35191607)
- NFE2L2 protein promotes the reaction [the compound inhibits the reaction [[Oxygen deficiency co-treated with Glucose deficiency] results in increased negative regulation of superoxide dismutase activity]], in PC12 Cells (PMID 35191607)
- the compound inhibits the reaction [[Oxygen deficiency co-treated with Blood Glucose deficiency] results in increased positive regulation of apoptotic process], in Brain (PMID 35191607)
- the compound inhibits the reaction [[Oxygen deficiency co-treated with Glucose deficiency] results in increased positive regulation of apoptotic process], in PC12 Cells (PMID 35191607)
- KEAP1 protein inhibits the reaction [the compound inhibits the reaction [[Oxygen deficiency co-treated with Glucose deficiency] results in increased positive regulation of apoptotic process]], in PC12 Cells (PMID 35191607)
- NFE2L2 protein promotes the reaction [the compound inhibits the reaction [[Oxygen deficiency co-treated with Glucose deficiency] results in increased positive regulation of apoptotic process]], in PC12 Cells (PMID 35191607)
- the compound inhibits the reaction [[Oxygen deficiency co-treated with Glucose deficiency] results in increased positive regulation of cytolysis], in PC12 Cells (PMID 35191607)
- KEAP1 protein inhibits the reaction [the compound inhibits the reaction [[Oxygen deficiency co-treated with Glucose deficiency] results in increased positive regulation of cytolysis]], in PC12 Cells (PMID 35191607)
- NFE2L2 protein promotes the reaction [the compound inhibits the reaction [[Oxygen deficiency co-treated with Glucose deficiency] results in increased positive regulation of cytolysis]], in PC12 Cells (PMID 35191607)
- the compound inhibits the reaction [[Oxygen deficiency co-treated with Blood Glucose deficiency] results in increased positive regulation of reactive oxygen species biosynthetic process], in Brain (PMID 35191607)
- the compound inhibits the reaction [[Oxygen deficiency co-treated with Glucose deficiency] results in increased positive regulation of reactive oxygen species biosynthetic process], in PC12 Cells (PMID 35191607)
- KEAP1 protein inhibits the reaction [the compound inhibits the reaction [[Oxygen deficiency co-treated with Glucose deficiency] results in increased positive regulation of reactive oxygen species biosynthetic process]], in PC12 Cells (PMID 35191607)
- NFE2L2 protein promotes the reaction [the compound inhibits the reaction [[Oxygen deficiency co-treated with Glucose deficiency] results in increased positive regulation of reactive oxygen species biosynthetic process]], in PC12 Cells (PMID 35191607)
- the compound affects xenobiotic metabolic process, in Microsomes, Liver (PMID 34843882)
- [the compound affects xenobiotic metabolic process] which results in decreased metabolism of Bupropion, in Microsomes, Liver (PMID 34843882)
- [the compound affects xenobiotic metabolic process] which results in decreased metabolism of Chlorzoxazone, in Microsomes, Liver (PMID 34843882)
- [the compound affects xenobiotic metabolic process] which results in decreased metabolism of Phenacetin, in Microsomes, Liver (PMID 34843882)
- [the compound affects xenobiotic metabolic process] which results in decreased metabolism of Tolbutamide, in Microsomes, Liver (PMID 34843882)

Compound: diosmetin (MeSH C039602)
